N-Caffeoylputrescine
KEGG compound C03002

Properties
Formula: C13H18N2O3
Exact mass: 250.1317
Mol weight: 250.29

Reactions
Caffeoyl-CoA + Putrescine <=> CoA + N-Caffeoylputrescine (R01944, EC 2.3.1.138)

Cross-references
CAS: 29554-26-5
PubChem: 5911
ChEBI: 182693
KNApSAcK: C00002719
J-GLOBAL: J39.015A
